Kinetic measurements of one enzymatic reaction
Saccharomyces cerevisiae: mRNA guanylyltransferase (EC 2.7.7.50), CEG1 (Q01159). Source: Virtual high- throughput screening identifies mycophenolic acid as a novel RNA capping inhibitor (PMID 21935470).
  forward direction; inhibited by Mycophenolic acid

Reaction: GTP + GTase <-> Diphosphate + Enzyme-GMP complex (SABIO-RK)